Ortholog: glutaconate CoA-transferase, subunit B
KEGG ortholog K01040
Symbol: gctB
EC: 2.8.3.12

Reactions catalysed
Acetyl-CoA + 2-Hydroxyglutarate <=> Acetate + 2-Hydroxyglutaryl-CoA (R04000)
Acetyl-CoA + Acrylic acid <=> Acetate + Propenoyl-CoA (R05509)

Pathways
Styrene degradation (map00643)
Butanoate metabolism (map00650)
Metabolic pathways (map01100)
Microbial metabolism in diverse environments (map01120)

Functional classification
Enzymes > 2. Transferases > 2.8  Transferring sulfur-containing groups > 2.8.3  CoA-transferases > 2.8.3.12  glutaconate CoA-transferase

Genes in model organisms
Pseudomonas aeruginosa PAO1: PA0227

Cross-references
GO: 0018730

References
Mack M et al. Location of the two genes encoding glutaconate coenzyme A-transferase at the beginning of the hydroxyglutarate operon in Acidaminococcus fermentans. Eur J Biochem 226:41-51 (1994) PMID:7957258
